Organism: Rattus norvegicus
Source: PhosphoSitePlus regulatory sites

Modified sites with a known effect (1):
- S1147 phosphorylation: VVQRSSLsRERGEKA | function: activity, induced; molecular association, regulation | protein binding: ELF4 (induced); EIF4E (induced) | PMID 16263769; 35163752

Protein: Eif4g1 (eukaryotic translation initiation factor 4 gamma 1)
Protein type: RNA-binding; Translation; Translation initiation
UniProt: D3ZU13
